Curated chemical-gene interactions, Comparative Toxicogenomics Database
Organism: Doryteuthis pealeii

Effects on cell and tissue processes:
- the compound results in increased positive regulation of voltage-gated sodium channel activity, in Axons (PMID 27567732)

Compound: Allethrins (MeSH D000487)
